Glutathione Metabolism (SMP0002317, PW002395)

Organism: Saccharomyces cerevisiae
Category: Metabolite Pathway / Metabolic

Reactions and transport:
1. L-Glutamic acid + L-Cysteine + Adenosine triphosphate => Adenosine diphosphate + γ-Glutamylcysteine + Hydrogen Ion + Phosphate; catalysed by Glutamate--cysteine ligase (GSH1); EC 6.3.2.2
2. γ-Glutamylcysteine + Glycine + Adenosine triphosphate => Adenosine diphosphate + Hydrogen Ion + Phosphate + Glutathione; catalysed by glutathione synthetase (GSH2); EC 6.3.2.3
3. Glutathione + L-Cysteine => γ-Glutamylcysteine + Cysteinylglycine; catalysed by Gamma-glutamyltransferase (ECM38); EC 2.3.2.2,3.4.19.13
4. Water + Cysteinylglycine => Glycine + L-Cysteine; catalysed by Cys-Gly metallodipeptidase (DUG1); EC 3.4.13.-

Linked pathways:
Endocytosis

Proteins:
glutathione synthetase (GSH2, Q08220); Glutamate--cysteine ligase (GSH1, P32477); Cys-Gly metallodipeptidase (DUG1, P43616); Gamma-glutamyltransferase (ECM38, Q05902)

Metabolites:
Adenosine diphosphate; Adenosine triphosphate; Cysteinylglycine; Glutathione; Glycine; Hydrogen Ion; L-Cysteine; L-Glutamic acid; Phosphate; Water; γ-Glutamylcysteine

Description:
The biosynthesis of glutathione starts with Cysteine and Glutamic acid being combined through a glutamate-cysteine ligase resulting in the release of a hydrogen ion, ADP, a phosphate and Gammaglutamylcysteine. The latter compound reacts with a glycine through an ATP dependent glutathione synthase resulting in the release of hydrogen ion, ADP, a phosphate and a glutathione. Glutathione is degraded into cysteinylglycine through a gamma-glutamyltransferase. Cysteinylglycine reacts with water through a cys-gly metaliodipeptidase resulting in the release of glycine and cysteine. L-cysteine reacts with glutamic acid through a glutamate-cysteine ligase resulting in the release of a hydrogen ion, ADP, a phosphate and Gammaglutamylcysteine. The latter compound reacts with a glycine through an ATP dependent glutathione synthase resulting in the release of hydrogen ion, ADP, a phosphate and a glutathione

References:
PMID 1674526, PMID 8662189, PMID 10514563, PMID 9044254, PMID 10809786, PMID 17179087, PMID 6143574, PMID 1687097, PMID 8100487, PMID 7483851, PMID 9512666, PMID 9169874, PMID 24374639, PMID 9169871, PMID 6102906, PMID 7670463, PMID 8686379